Candidate Mus musculus genes, from OCR of the figure and alias matching: Cort, Coch, oh

Caption: Pathway of steroid synthesis in the rat hippocampus. The hippocampus synthesizes estrogen (pink), androgen (blue), and corticosteroids (orange). All these steroids are probably synthesized within single neurons. Note that the chain arrow from ADione to E1 indicates an extremely weak conversion in male (Hojo et al., ). This mode of synthesis is different from that in peripheral steroidogenic organs.
Paper: Hippocampal Synthesis of Sex Steroids and Corticosteroids: Essential for Modulation of Synaptic Plasticity. Yasushi Hojo, et al. Front Endocrinol (Lausanne). 2011;2:43. PMC3356120, F3
Pathway figure: Pathway of steroid synthesis in the rat hippocampus
